Text mining of the figure suggests these Homo sapiens genes: LCAT, LDLR, LPL

Caption: The diagram illustrates the processes of organism-wide cholesterol handling, and especially the involvement of the lipoproteins VLDL, IDL, LDL, and HDL, which are responsible for the transport of cholesterol between the liver and the peripheral tissues. The receptor proteins SR-BI and LDL-R, along with enzymes such as LPL and ACAT, are also depicted. The red boxes and arrows indicate the impact of dioxin on specific processes
Paper: Analysis of systemic effects of dioxin on human health through template-and-anchor modeling. Carla M. Kumbale, et al. PLoS Comput Biol. 2025 Mar;21(3). PMC12005559, F2
Pathway figure: Cholesterol metabolism and transport pathways
